DDHD1 (DDHD domain containing 1)
Homo sapiens, PhosphoSitePlus regulatory sites

Protein type: EC 3.1.1.-; Phospholipase
UniProt: Q8NEL9

Modified sites with a known effect (3):
- S8 phosphorylation: MNYPGRGsPRSPEHN | function: phosphorylation | note: regulates phosphorylation at other sites | PMID 34089703
- S11 phosphorylation: PGRGSPRsPEHNGRG | function: intracellular localization; phosphorylation | note: regulates phosphorylation at other sites | PMID 34089703
- S727 phosphorylation: TIPSPVTsPVLSRRH | domain DDHD | function: intracellular localization | PMID 34089703
